EC 4.6.1.1: adenylate cyclase (BRENDA) (part 6 of 25)
Reaction: ATP = 3',5'-cyclic AMP + diphosphate

Substrates and products (continued):
- ATP -> cAMP + diphosphate; Mus musculus, Mycobacterium avium, Mycobacterium avium TN104, Homo sapiens, Arthrospira platensis, Mammalia, Mycobacterium tuberculosis, Mycobacterium tuberculosis H37Rv [Gille 2005, Shenoy 2005, Chen-Goodspeed 2005, Steegborn 2005, Mou 2005, Ketkar 2006, Tews 2005]
- ATP <=> 3',5'-cAMP + diphosphate; Escherichia coli, Mammalia [Janecek 1980, Dessauer 1997]
- ATP <=> cAMP + diphosphate; Bacillus anthracis [Guo 2004]
- dATP -> deoxy-cAMP + diphosphate; Glutamicibacter nicotianae [Takai 1974]
- deoxy-cAMP + diphosphate <=> ATP; Glutamicibacter nicotianae [Takai 1974]
- GTP -> 3',5'-cGMP + diphosphate; Sinorhizobium meliloti [Sinha 2007]
- GTP -> 3',5'-cyclic-GMP + diphosphate (class IV adenylyl cyclase also functions as guanylyl cyclase with about 20% efficiency); Yersinia pestis [Gallagher 2011]
- GTP -> ? (Rv1900); Mycobacterium tuberculosis [Sinha 2007]
- MgATP2- -> ?; Neurospora crassa, Bombyx mori, Rattus norvegicus [Rosenberg 1983, Morishima 1978, Sethi 1993]
- MnATP2- -> ?; Bombyx mori [Morishima 1978]

Cofactors:
- ADP (activation); Phycomyces blakesleeanus [Cohen 1980]
- AMP (activation); Neurospora crassa, Phycomyces blakesleeanus [Rosenberg 1983, Cohen 1980]
- Calmodulin; Homo sapiens, Mus musculus, Beggiatoa sp., Bordetella pertussis, Pseudomonas aeruginosa, Rattus norvegicus, Oryctolagus cuniculus [Hasanuzzaman 2010, Sugano 2011, Stierl 2011, Geduhn 2011, Fulcher 2010, Gao 2011, Erdorf 2011]
- Calmodulin (CyaA binds calmodulin that stimulates about 1000fold its enzymatic activity); Bordetella pertussis [Sotomayor Perez 2010]
- Calmodulin (activates adenylyl cyclases 1 and 8); Homo sapiens [Macdougall 2009]
- Calmodulin (activation); Bordetella pertussis, Medicago sativa, Bos taurus, Oryctolagus cuniculus [Rogel 1988, Carricarte 1988, Ladant 1986, Kessin 1986, Shattuck 1985, Yeager 1985, Pfeuffer 1991, Tang 1991, Masure 1987, Masure 1988, Wolff 1980, Glaser 1988, Wang 1991]
- IMP (activation); Phycomyces blakesleeanus [Cohen 1980]

Metals and ions:
- K+ is not required for induction of exocytosis by 8-bromo-cAMP, cAMP, or forskolin, but extracellular K+ is required for sporozoite apical regulated exocytosis itself via K+ channels; Plasmodium falciparum, Plasmodium berghei, Plasmodium yoelii [Ono 2008]
- isoform AC4 is insensitive to Ca2+; Mus musculus [Blount 2010]
- no metals bound in the structure of the c-diGMP-bound PleD complex; Caulobacter vibrioides [Sinha 2007]
- the basal activity of isoform AC3 does not change in the presence of Ca2+ or Ca2+/calmodulin; Apis mellifera [Fuss 2010]
- Ba2+; Glutamicibacter nicotianae [Takai 1974]
- bicarbonate (activates); Rattus norvegicus, Homo sapiens [Schlicker 2008]
- Ca2+; Medicago sativa, Bordetella pertussis, Bos taurus, Mus musculus, Homo sapiens, Rattus norvegicus, Cavia porcellus, Drosophila sp. (in: flies), Arthrospira platensis [Carricarte 1988, Gentile 1990, Wolff 1980, Wang 1991, Diel 2008, Strait 2007, Baudouin-Legros 2008, Linder 2006, Mattick 2007, Willoughby 2007, Sinha 2007]
- Ca2+ (1 mM, 2-3fold stimulation, Km of 0.22 mM); Trypanosoma cruzi [D'Angelo 2002]
- Ca2+ (AC1 activity is regulated by both Ca2+/calmodulin and G proteins); Mus musculus [Zhang 2008]
- Ca2+ (AC1 and the formation of cAMP,are stimulated by increases in intracellular Ca2+ levels in an activity-dependent manner); Mus musculus [Iwasato 2008]
- Ca2+ (AC8 is a pure Ca2+/calmodulin sensor); Mus musculus [Zhang 2008]
- Ca2+ (Ca2+ stimulates transmembrane isozyme AC8 via calmodulin, capacitative Ca2+ entry via Orai1 and STIM1 regulates adenylyl cyclase type 8, other modes of Ca2+ entry, including those activated by arachidonate and the ionophore ionomycin, are ineffective, AC8 shows a dis-inhibitory activation mechanism); Rattus norvegicus [Martin 2009]
- Ca2+ (Ca2+/calmodulin enhance cAMP production through AC9); Mus musculus [Antoni 2006]
- Ca2+ (Ca2+/calmodulin-stimulated isozyme AC1); Mus musculus [Krishnan 2008]
- Ca2+ (Ca2+/calmodulin-stimulated isozyme AC8); Mus musculus [Krishnan 2008]
- Ca2+ (CyaA is a calcium-binding protein, Ca2+ binding leads a a rearrangement of the enzyme's secondary structure, overview); Bordetella pertussis [Cheung 2009]
- Ca2+ (L-type Ca2+ channel interacting with signaling proteins like adenylate cyclase, to create a large signaling complex that provides rapid and specific signaling of Cav1.2 during beta2-AR activation); Rattus norvegicus [Willoughby 2007]
- Ca2+ (activates); Arthrospira platensis, Oryctolagus cuniculus, Bordetella pertussis, Rattus norvegicus, Homo sapiens, Mus musculus [Linder 2006, Younes 2008, Guo 2008, Schlicker 2008, Jackson 2009]
- Ca2+ (activates isozyme AC1); Mus musculus [Wang 2008]
- Ca2+ (activates isozyme AC8); Mus musculus [Wang 2008]
- Ca2+ (activation); Homo sapiens [Bernatchez 2003]
- Ca2+ (dependent on); Calliphora vicina [Heindorff 2012]
- Ca2+ (during artificial or agonist-induced Ca2+ oscillations, periodic changes in cAMP that depended upon Ca2+ stimulation of AC8 with subsequent PKA-mediated phosphodiesterase 4 activity); Homo sapiens [Willoughby 2006]
- Ca2+ (half-maximal activation at 0.75 mM, synergistic activation in the presence of HCO3-); Homo sapiens [Litvin 2003]
- Ca2+ (isozyme group III is comprised of Gialpha /Ca2+ -inhibited isozymes AC5 and AC6, mode of regulation, overview); Mus musculus [Sadana 2009]
- Ca2+ (isozyme group III is comprised of Gialpha /Ca2+-inhibited isozymes AC5 and AC6, mode of regulation, overview); Mus musculus [Sadana 2009]
- Ca2+ (isozymes AC1 and AC8 are the major Ca2+-sensitive AC isoforms, generally ubiquitous role of Ca2+ in the induction of activity-dependent synaptic plasticity); Mus musculus, Rattus norvegicus [Moulder 2008]
- Ca2+ (maximum stimulatory effect at 0.002 mM Ca2+. (increase of 387% activity). Antagonists of calmodulin, N-(6-aminohexyl)-1-naphthalenesulfonamide hydrochloride and N-(6-aminohexyl)-5-chloro-1-naphthalenesulfonamide hydrochloride, at concentrations of 0.02-0.1 mM decrease the stimulatory effect of 0.005 mM Ca2+, while at the higher concentrations inhibit it completely. Chloropromazine decreases the Ca2+-stimulated adenylyl cyclase activity only at concentrations of 0.2-1.0 mM); Tetrahymena pyriformis [Derkach 2010]
- Ca2+ (required by AC1 and AC8, AC1 is sensitive to lower concentrations of Ca2+ and shows a greater synergistic response to Ca2+ and Galphas than does AC8); Mus musculus [Watts 2007]
- Ca2+ (required by AC8); Rattus norvegicus [Watts 2007]
- Ca2+ (required for activity); Bacillus anthracis [Spangler 2008]
- Ca2+ (requirement for dual regulation of the AC by both Gs activation and Ca2+/calmodulin in a time-dependent manner); Aplysia sp. [Willoughby 2007]
- Ca2+ (stimulates AC1 and AC8); Mus musculus [Willoughby 2007]
- Ca2+ (stimulates AC8); Homo sapiens [Willoughby 2007]
- Ca2+ (stimulates Ca2+ stimulates transmembrane isozymes AC1 and AC8 via calmodulin, and inhibits AC5 and AC6 directly, capacitative Ca2+ entry via Orai1 and STIM1 regulates adenylyl cyclase type 8, other modes of Ca2+ entry, including those activated by arachidonate and the ionophore ionomycin, are ineffective, AC8 shows a dis-inhibitory activation mechanism); Mus musculus [Martin 2009]
- Ca2+ (stimulates activity); Homo sapiens [Macdougall 2009]
- Ca2+ (stimulates isoform AC3); Mus musculus [Blount 2010]
- Ca2+ (stimulates the Ca2+-activated isozymes); Mus musculus [Mann 2008]
- Ca2+ (stimulates the soluble adenylyl cyclase); Mus musculus [Marquez 2008]
- Ca2+ (stimulates the soluble isozyme); Medicago sativa [Lomovatskaya 2008]
- Ca2+ (stimulation); Homo sapiens [Bernatchez 2003]
- Ca2+ (the isozyme group I consists of Ca 2+ -stimulated AC1, AC3 and AC8, isozyme group III is comprised of Gialpha /Ca2+ -inhibited isozymes AC5 and AC6, mode of regulation, overview); Mammalia [Sadana 2009]
- Ca2+ (the isozyme group I consists of Ca2+-stimulated AC1, AC3 and AC8, mode of regulation, overview); Mus musculus [Sadana 2009]
- Ca2+ (the isozyme group I consists of Ca2+-stimulated AC8, mode of regulation, overview); Mus musculus [Sadana 2009]
- Ca2+ (the isozyme group I consists of Ca2+-stimulated isozymes AC1, AC3 and AC8, mode of regulation, overview); Mus musculus [Sadana 2009]
- Cd2+; Glutamicibacter nicotianae [Takai 1974]
- Cl-; Synechocystis sp. [Hammer 2006]
- Co2+; Escherichia coli, Glutamicibacter nicotianae, Cavia porcellus [Yang 1983, Drummond 1974, Takai 1974]
- Cr6+ (maximal enzyme stimulation at 10-8 M, inhibition at 10-5 M); Mytilus galloprovincialis [Fabbri 2006]
- Cu2+ (stimulation of enzyme activity at nanomolar concentrations, strong inhibition in the micromolar range); Mytilus galloprovincialis [Fabbri 2006]
- F-; Bos taurus, Phycomyces blakesleeanus, Homo sapiens, Bombyx mori, Sus scrofa, Cavia porcellus, Oryctolagus cuniculus [Wolff 1985, Cohen 1980, Read 1991, Morishima 1978, Reddy 1978, Forsyth 1978, Wedner 1977, Drummond 1974]
- Fe2+; Alternaria solani, Glutamicibacter nicotianae [Jayaswal 1985, Takai 1974]
- HCO3- (activates the soluble isozyme); Solanum tuberosum, Nicotiana tabacum, Medicago sativa, Bryum argenteum [Lomovatskaya 2008]
- HCO3- (stimulates the soluble adenylyl cyclase); Mus musculus [Marquez 2008]
- Mg2+; Medicago sativa, Bordetella pertussis, Bos taurus, Escherichia coli, Glutamicibacter nicotianae, Neurospora crassa, Phycomyces blakesleeanus, Homo sapiens, Plasmodium falciparum, Bombyx mori, Rattus norvegicus, Sus scrofa, Mus musculus, Nocardia erythropolis, Carassius auratus, Trypanosoma cruzi, Bacillus anthracis, Ruditapes philippinarum, Synechocystis sp., Apis mellifera, Canis lupus familiaris, Arthrospira platensis, Oryctolagus cuniculus [Carricarte 1988, Yeager 1985, Wolff 1985, Yang 1983, Rosenberg 1983, Janecek 1980, Cohen 1980, Read 1991, Morishima 1978, Neer 1978, Reddy 1978, Forsyth 1978, Braun 1991, Tao 1974, Takai 1974, Premont 1996, Ide 1971, Kirkham 1993, D'Angelo 2002, Gille 2005, Guo 2004, Chen-Goodspeed 2005, Valbonesi 2004, Hammer 2006, Xie 2006]
- Mg2+; further papers [Perez Vidakovics 2006, Gao 2007, Wachten 2006, Goettle 2007, Willoughby 2007, Kim 2006, Sinha 2007, Younes 2008, Brown 2009]
- Mg2+ (10 mM, 19fold increase in activity, recombinant CyaB1-maltose binding protein fusion); Anabaena sp. [Tada 2001]
- Mg2+ (2 mM required for activity, recombinant AC expressed from synthetic AC gene PfAC526-884); Plasmodium falciparum [Weber 2003]
- Mg2+ (3' hydroxyl group bound to a Mg-ion complexed to RP-ATP-alphaS); Arthrospira platensis [Linder 2006]
- Mg2+ (5 mM, activates sAC); Mus musculus, Rattus norvegicus [Jaiswal 2001]
- Mg2+ (Km: 4.0 mM); Bos taurus [Herman 1976]
- Mg2+ (Km: 4.1 mM); Trypanosoma brucei [Martin 1978]
- Mg2+ (Mg2+ is required for forskolin-dependent accumulation of cAMP, best at 1-3 mM); Rattus norvegicus [Vonk 2008]
- Mg2+ (Mg2+ is the physiological cation involved in adenylyl cyclase enzyme activity); Oryctolagus cuniculus [Erdorf 2011]
- Mg2+ (about 50fold lower enzyme activity than in the presence of Mn2+); Synechocystis sp. PCC 6803 [Masuda 2004]
- Mg2+ (activates); Rattus norvegicus, Bacillus anthracis, Homo sapiens, Mus musculus [Tesmer 1999, Li 2008, Spangler 2008, Slotkin 2008, Wann 2009, Kloster 2008, Schlicker 2008, Jackson 2009]
- Mg2+ (activation in the presence of HCO3-); Homo sapiens [Litvin 2003]
- Mg2+ (essential for activity); Mus musculus [Mann 2009]
- Mg2+ (in the absence of Mg2+ no activity observed); Mytilus galloprovincialis [Fabbri 2006]
- Mg2+ (required); Euglena gracilis, Solanum tuberosum, Nicotiana tabacum, Medicago sativa, Bryum argenteum, Pseudomonas aeruginosa [Lomovatskaya 2008, Fulcher 2010]
- Mg2+ (required for activity, recombinant cyaC); Rhizobium etli [Tellez-Sosa 2002]
- Mg2+ (requires Mg2+ or Mn2+ as cofactors); Homo sapiens [Mou 2009]
- Mg2+ (supports activity of recombinant cyaB1 AC better than Mn2+); Anabaena sp. [Kanacher 2002]
- Mg2+ (the class I enzyme shows a requirement for free metal ions in addition to the MgATP2- complex, operating with a two-metal-ion mechanism in analogy to class II and calss III enzymes. The native enzyme shows very little activity when the concentration of Mg2+ is much lower than that of ATP, and activity rises strongly when the concentration of Mg2+ exceeds that of ATP); Escherichia coli [Linder 2008]
- Mg2+ (the wild type enzyme activity is stimulated by Mg2+); Yersinia pestis [Gallagher 2011]
- Mg2+ (very little activity in the presence of Mg2+); Plasmodium falciparum [Muhia 2003]

References:
[Rogel 1988] Rogel, A.; Farfel, Z.; Goldschmidt, S.; Shiloach, J.; Hanski, E. Bordetella pertussis adenylate cyclase. Identification of multiple forms of the enzyme by antibodies (1988), J. Biol. Chem., 263, 13310-13316.
[Carricarte 1988] Carricarte, V.C.; Bianchini, G.M.; Muschietti, J.P.; Tellez-Inon, M.T.; Perticari, A.; Torres, N.; Flawia, M.M. Adenylate cyclase activity in a higher plant, alfalfa (Medicago sativa) (1988), Biochem. J., 249, 807-811.
[Ladant 1986] Ladant, D.; Brezin, C.; Alonso, J.M.; Crenon, I.; Guiso, N. Bordetella pertussis adenylate cyclase. Purification, characterization, and radioimmunoassay (1986), J. Biol. Chem., 261, 16264-16269.
[Kessin 1986] Kessin, R.H.; Franke, J. Secreted adenylate cyclase of Bordetella pertussis: calmodulin requirements and partial purification of two forms (1986), J. Bacteriol., 166, 290-296.
[Shattuck 1985] Shattuck, R.L.; Oldenburg, D.J.; Storm, D.R. Purification and characterization of a calmodulin-sensitive adenylate cyclase from Bordetella pertussis (1985), Biochemistry, 24, 6356-6362.
[Jayaswal 1985] Jayaswal, R.K.; Bressan, R.A.; Handa, A.K. Adenylate cyclase form the phytopathogenic fungus Alternaria solani (1985), FEMS Microbiol. Lett., 27, 313-318.
[Yeager 1985] Yeager, R.E.; Heideman, W.; Rosenberg, G.B.; Storm, D.R. Purification of the calmodulin-sensitive adenylate cyclase from bovine cerebral cortex (1985), Biochemistry, 24, 3776-3783.
[Wolff 1985] Wolff, J.; Cook, G.H. Microtubule-associated adenylate cyclase (1985), Biochim. Biophys. Acta, 844, 34-41.
[Yang 1983] Yang, J.K.; Epstein, W. Purification and characterization of adenylate cyclase from Escherichia coli K12 (1983), J. Biol. Chem., 258, 3750-3758.
[Rosenberg 1983] Rosenberg, G.B.; Pall, M.L. Characterization of an ATP-Mg2+-dependent guanine nucleotide-stimulated adenylate cyclase from Neurospora crassa (1983), Arch. Biochem. Biophys., 221, 243-253.
[Janecek 1980] Janecek, J.; Naprstek, J.; Dobrova, Z.; Jiresova, M.; Spizek, J. Characterization of adenylate cyclase from Escherichia coli (1980), Folia Microbiol. (Praha), 25, 361-368.
[Cohen 1980] Cohen, R.J.; Ness, J.L.; Whiddon, S.M. Adenylate cyclase from Phycomyces sporangiophore (1980), Phytochemistry, 19, 1913-1918.
[Read 1991] Read, L.K.; Mikkelsen, R.B. Plasmodium falciparum-infected erythrocytes contain an adenylate cyclase with properties which differ from those of the host enzyme (1991), Mol. Biochem. Parasitol., 45, 109-120.
[Martin 1978] Martin, B.R.; Voorheis, H.P.; Kenedy, E.L. Adenylate cyclase in bloodstream forms of Trypanosoma (Trypanozoon) brucei sp. (1978), Biochem. J., 175, 207-212.
[Morishima 1978] Morishima, I. Adenylate cyclase in silkworm. Properties of the enzyme in pupal fat body (1978), J. Biochem., 84, 1495-1500.
[Neer 1978] Neer, E.J. Physical and functional properties of adenylate cyclase from mature rat testis (1978), J. Biol. Chem., 253, 5808-5812.
[Reddy 1978] Reddy, N.B.; Oliver, K.L.; Festoff, B.W.; Engel, W.K. Adenylate cyclase system of human skeletal muscle subcellular distribution and general problems (1978), Biochim. Biophys. Acta, 540, 371-388.
[Forsyth 1978] Forsyth, G.W.; Hamilton, D.L.; Goertz, K.E.; Oliphant, L.W. Some comparative properties and localization of porcine jejunal adenylate cyclase (1978), Can. J. Biochem., 56, 280-286.
[Wedner 1977] Wedner, H.J.; Parker, C.W. Adenylate cyclase activity in lymphocyte subcellular fractions. Characterization of a nuclear adenylate cyclase (1977), Biochem. J., 162, 483-491.
[Braun 1991] Braun, T. Purification of soluble form of adenylyl cyclase from testes (1991), Methods Enzymol., 195, 130-136.
[Herman 1976] Herman, C.A.; Zahler, W.L.; Doak, G.A.; Campbell, B.J. Bull sperm adenylate cyclase: localization and partial characterization (1976), Arch. Biochem. Biophys., 177, 622-629.
[Pfeuffer 1991] Pfeuffer, E.; Mollner, S.; Pfeuffer, T. Purification of adenylyl cyclase from heart and brain (1991), Methods Enzymol., 195, 83-91.
[Tao 1974] Tao, M. Preparation and properties of adenylate cyclase from Escherichia coli (1974), Methods Enzymol., 38C, 155-160.
[Drummond 1974] Drummond, G.I.; Severson, D.L. Preparation and characterization of adenylate cyclase from heart and skeletal muscle (1974), Methods Enzymol., 38C, 143-149.
[Takai 1974] Takai, K.; Kurashina, Y.; Suzuki-Hori, C.; Okamoto, H.; Hayaishi, O. Adenylate cyclase from Brevibacterium liquefaciens. I. Purification, crystallization, and some properties (1974), J. Biol. Chem., 249, 1965-1972.
[Dessauer 1997] Dessauer, C.W.; Gilman, A.G. The catalytic mechanism of mammalian adenylyl cyclase. Equilibrium binding and kinetic analysis of P-site inhibition (1997), J. Biol. Chem., 272, 27787-27795.
[Gentile 1990] Gentile, F.; Knipling, L.G.; Sackett, D.L.; Wolff, J. Invasive adenylyl cyclase of Bordetella pertussis. Physical, catalytic, and toxic properties (1990), J. Biol. Chem., 265, 10686-10692.
[Tang 1991] Tang, W.J.; Krupinski, J.; Gilman, A.G. Expression and characterization of calmodulin-activated (type I) adenylylcyclase (1991), J. Biol. Chem., 266, 8595-8603.
[Premont 1996] Premont, R.T.; Matsuoka, I.; Mattei, M.G.; Pouille, Y.; Defer, N.; Hanoune, J. Identification and characterization of a widely expressed form of adenylyl cyclase (1996), J. Biol. Chem., 271, 13900-13907.
[Sethi 1993] Sethi, R.; Dhalla, K.S.; Shah, K.R.; Dhalla, N.S. Characterization of adenylyl cyclase in heart sarcolemma in the absence or presence of alamethicin (1993), Mol. Cell. Biol., 119, 185-193.
[Masure 1987] Masure, H.R.; Shattuck, R.L.; Storm, D.R. Mechanisms of bacterial pathogenicity that involve production of calmodulin-sensitive adenylate cyclases (1987), Microbiol. Rev., 51, 60-65.
[Masure 1988] Masure, H.R.; Oldenburg, D.J.; Donovan, M.G.; Shattuck, R.L.; Storm, D.R. The interaction of Ca2+ with the calmodulin-sensitive adenylate cyclase from Bordetella pertussis (1988), J. Biol. Chem., 263, 6933-6940.
[Wolff 1980] Wolff, J.; Cook, G.H.; Goldhammer, A.R.; Berkkowitz, S.A. Calmodulin activates prokaryotic adenylate cyclase (1980), Proc. Natl. Acad. Sci. USA, 77, 3841-3844.
[Ide 1971] Ide, M. Adenyl cyclase of bacteria (1971), Arch. Biochem. Biophys., 144, 262-268.
[Kirkham 1993] Kirkham, D.M.; Henley, J.M. Characterization of adenylyl cyclase in goldfish brain (1993), Biochem. Pharmacol., 46, 1559-1563.
[Glaser 1988] Glaser, P.; Landant, D.; Sezer, O.; Pichot, F.; Ullmann, A.; Danchin, A. The calmodulin-sensitive adenylate cyclase of Bordetella pertussis: cloning and expression in Escherichia coli (1988), Mol. Microbiol., 2, 19-30.
[Wang 1991] Wang, P.; Storm, D.R. Purification and characterization of calmodulin-sensitive adenylyl cyclase from bovine brain (1991), Methods Enzymol., 195, 65-82.
[Weber 2003] Weber, J.H.; Vishnyakov, A.; Hambach, K.; Schultz, A.; Schultz, J.E.; Linder, J.U. Adenylyl cyclases from Plasmodium, Paramecium and Tetrahymena are novel ion channel/enzyme fusion proteins (2003), Cell. Signal., 16, 115-125.
[Kanacher 2002] Kanacher, T.; Schultz, A.; Linder, J.U.; Schultz, J.E. A GAF-domain-regulated adenylyl cyclase from Anabaena is a self-activating cAMP switch (2002), EMBO J., 21, 3672-3680.
[Tellez-Sosa 2002] Tellez-Sosa, J.; Soberon, N.; Vega-Segura, A.; Torres-Marquez, M.E.; Cevallos, M.A. The Rhizobium etli cyaC product: characterization of a novel adenylate cyclase class (2002), J. Bacteriol., 184, 3560-3568.
[Jaiswal 2001] Jaiswal, B.S.; Conti, M. Identification and functional analysis of splice variants of the germ cell soluble adenylyl cyclase (2001), J. Biol. Chem., 276, 31698-31708.
[D'Angelo 2002] D'Angelo, M.A.; Montagna, A.E.; Sanguineti, S.; Torres, H.N.; Flawia, M.M. A Novel Calcium-stimulated Adenylyl Cyclase from Trypanosoma cruzi, Which Interacts with the Structural Flagellar Protein Paraflagellar Rod (2002), J. Biol. Chem., 277, 35025-35034.
[Litvin 2003] Litvin, T.N.; Kamenetsky, M.; Zarifyan, A.; Buck, J.; Levin, L.R. Kinetic Properties of "Soluble" Adenylyl Cyclase. Synergism between calcium and bicarbonate (2003), J. Biol. Chem., 278, 15922-15926.
[Muhia 2003] Muhia, D.K.; Swales, C.A.; Eckstein-Ludwig, U.; Saran, S.; Polley, S.D.; Kelly, J.M.; Schaap, P.; Krishna, S.; Baker, D.A. Multiple splice variants encode a novel adenylyl cyclase of possible plastid origin expressed in the sexual stage of the malaria parasite Plasmodium falciparum (2003), J. Biol. Chem., 278, 22014-22022.
[Tada 2001] Tada, T.; Sekimoto, H.; Ohmori, M. Biochemical characterization of an adenylate cyclase, CyaB1, in the cyanobacterium Anabaena sp. strain PCC 7120 (2001), J. Plant Res., 114, 387-394.
[Bernatchez 2003] Bernatchez, R.; Belkacemi, L.; Rassart, E.; Daoud, G.; Simoneau, L.; Lafond, J. Differential expression of membrane and soluble adenylyl cyclase isoforms in cytotrophoblast cells and syncytiotrophoblasts of human placenta (2003), Placenta, 24, 648-657.
[Tesmer 1999] Tesmer, J.J.G.; Sunahara, R.K.; Johnson, R.A.; Gosselin, G.; Gilman, A.G.; Sprang, S.R. Two-metal-ion catalysis in adenylyl cyclase (1999), Science, 285, 756-760.
[Fabbri 2006] Fabbri, E.; Capuzzo, A. Adenylyl cyclase activity and its modulation in the gills of Mytilus galloprovincialis exposed to Cr6+ and Cu2+ (2006), Aquat. Toxicol., 76, 59-68.
[Gille 2005] Gille, A.; Guo, J.; Mou, T.C.; Doughty, M.B.; Lushington, G.H.; Seifert, R. Differential interactions of G-proteins and adenylyl cyclase with nucleoside 5'-triphosphates, nucleoside 5'-[g-thio]triphosphates and nucleoside 5'-[b,g-imido]triphosphates (2005), Biochem. Pharmacol., 71, 89-97.
[Shenoy 2005] Shenoy, A.R.; Srinivas, A.; Mahalingam, M.; Visweswariah, S.S. An adenylyl cyclase pseudogene in Mycobacterium tuberculosis has a functional ortholog in Mycobacterium avium (2005), Biochimie, 87, 557-563.
[Masuda 2004] Masuda, S.; Ono, T.a. Biochemical characterization of the major adenylyl cyclase, Cya1, in the cyanobacterium Synechocystis sp. PCC 6803 (2004), FEBS Lett., 577, 255-258.
[Guo 2004] Guo, Q.; Shen, Y.; Zhukovskaya, N.L.; Florian, J.; Tang, W.J. Structural and Kinetic Analyses of the Interaction of Anthrax Adenylyl Cyclase Toxin with Reaction Products cAMP and Pyrophosphate (2004), J. Biol. Chem., 279, 29427-29435.
[Chen-Goodspeed 2005] Chen-Goodspeed, M.; Lukan, A.N.; Dessauer, C.W. Modeling of Gas and Gai Regulation of Human Type V and VI Adenylyl Cyclase (2005), J. Biol. Chem., 280, 1808-1816.
[Steegborn 2005] Steegborn, C.; Litvin, T.N.; Hess, K.C.; Capper, A.B.; Taussig, R.; Buck, J.; Levin, L.R.; Wu, H. A novel mechanism for adenylyl cyclase inhibition from the crystal structure of its complex with catechol estrogen (2005), J. Biol. Chem., 280, 31754-31759.
[Mou 2005] Mou, T.C.; Gille, A.; Fancy, D.A.; Seifert, R.; Sprang, S.R. Structural basis for the inhibition of mammalian membrane adenylyl cyclase by 2 '(3')-O-(N-methylanthraniloyl)-guanosine 5 '-triphosphate (2005), J. Biol. Chem., 280, 7253-7261.
[Valbonesi 2004] Valbonesi, P.; Caselli, F.; Capuzzo, A.; Fabbri, E. Modulation of adenyl cyclase activity in the gills of Tapes philippinarum (2004), J. Exp. Zool. A, 301, 952-960.
[Ketkar 2006] Ketkar, A.D.; Shenoy, A.R.; Ramagopal, U.A.; Visweswariah, S.S.; Suguna, K. A Structural Basis for the Role of Nucleotide Specifying Residues in Regulating the Oligomerization of the Rv1625c Adenylyl Cyclase from M. tuberculosis (2006), J. Mol. Biol., 356, 904-916.
[Tews 2005] Tews, I.; Findeisen, F.; Sinning, I.; Schultz, A.; Schultz, J.E.; Linder, J.U. The Structure of a pH-Sensing Mycobacterial Adenylyl Cyclase Holoenzyme (2005), Science, 308, 1020-1023.
[Hammer 2006] Hammer, A.; Hodgson, D.R.; Cann, M.J. Regulation of prokaryotic adenylyl cyclases by CO2 (2006), Biochem. J., 396, 215-218.
[Diel 2008] Diel, S.; Beyermann, M.; Navarro Llorens, J.M.; Wittig, B.; Kleuss, C. Two Interaction Sites on Mammalian Adenylyl Cyclase Type I and II: modulation by calmodulin and Gbetagamma (2008), Biochem. J., 411, 449-456.
[Strait 2007] Strait, K.A.; Stricklett, P.K.; Kohan, D.E. Altered collecting duct adenylyl cyclase content in collecting duct endothelin-1 knockout mice (2007), BMC Nephrol., 8, 8.
[Baudouin-Legros 2008] Baudouin-Legros, M.; Hamdaoui, N.; Borot, F.; Fritsch, J.; Ollero, M.; Planelles, G.; Edelman, A. Control of Basal CFTR Gene Expression by Bicarbonate-Sensitive Adenylyl Cyclase in Human Pulmonary Cells (2008), Cell. Physiol. Biochem., 21, 75-86.
[Linder 2006] Linder, J.U. Class III adenylyl cyclases: molecular mechanisms of catalysis and regulation (2006), Cell. Mol. Life Sci., 63, 1736-1751.
[Xie 2006] Xie, F.; Garcia, M.A.; Carlson, A.E.; Schuh, S.M.; Babcock, D.F.; Jaiswal, B.S.; Gossen, J.A.; Esposito, G.; van Duin, M.; Conti, M. Soluble adenylyl cyclase (sAC) is indispensable for sperm function and fertilization (2006), Dev. Biol., 296, 353-362.
[Perez Vidakovics 2006] Perez Vidakovics, M.L.; Lamberti, Y.; van der Pol, W.L.; Yantorno, O.; Rodriguez, M.E. Adenylate cyclase influences filamentous haemagglutinin-mediated attachment of Bordetella pertussis to epithelial alveolar cells (2006), FEMS Immunol. Med. Microbiol., 48, 140-147.
[Gao 2007] Gao, X.; Sadana, R.; Dessauer, C.W.; Patel, T.B. Conditional stimulation of type V and VI adenylyl cyclases by G protein betagamma subunits (2007), J. Biol. Chem., 282, 294-302.
[Willoughby 2006] Willoughby, D.; Cooper, D.M. Ca2+ stimulation of adenylyl cyclase generates dynamic oscillations in cyclic AMP (2006), J. Cell Sci., 119, 828-836.
[Wachten 2006] Wachten, S.; Schlenstedt, J.; Gauss, R.; Baumann, A. Molecular identification and functional characterization of an adenylyl cyclase from the honeybee (2006), J. Neurochem., 96, 1580-1590.
[Mattick 2007] Mattick, P.; Parrington, J.; Odia, E.; Simpson, A.; Collins, T.; Terrar, D. Ca2+-stimulated adenylyl cyclase isoform AC1 is preferentially expressed in guinea-pig sino-atrial node cells and modulates the I(f) pacemaker current (2007), J. Physiol., 582, 1195-1203.
[Watts 2007] Watts, V.J. Adenylyl cyclase isoforms as novel therapeutic targets: an exciting example of excitotoxicity neuroprotection (2007), Mol. Interv., 7, 70-73.
[Goettle 2007] Goettle, M.; Dove, S.; Steindel, P.; Shen, Y.; Tang, W.J.; Geduhn, J.; Koenig, B.; Seifert, R. Molecular analysis of the interaction of Bordetella pertussis adenylyl cyclase with fluorescent nucleotides (2007), Mol. Pharmacol., 72, 526-535.
[Antoni 2006] Antoni, F.A.; Wiegand, U.K.; Black, J.; Simpson, J. Cellular localisation of adenylyl cyclase: a post-genome perspective (2006), Neurochem. Res., 31, 287-295.
[Willoughby 2007] Willoughby, D.; Cooper, D.M. Organization and Ca2+ regulation of adenylyl cyclases in cAMP microdomains (2007), Physiol. Rev., 87, 965-1010.
[Kim 2006] Kim, K.S.; Lee, K.W.; Lee, K.W.; Im, J.Y.; Yoo, J.Y.; Kim, S.W.; Lee, J.K.; Nestler, E.J.; Han, P.L. Adenylyl cyclase type 5 (AC5) is an essential mediator of morphine action (2006), Proc. Natl. Acad. Sci. USA, 103, 3908-3913.
[Sinha 2007] Sinha, S.C.; Sprang, S.R. Structure, mechanism, regulation and evolution of class III nucleotidyl cyclases (2007), Rev. Physiol. Biochem. Pharmacol., 157, 105-140.
[Li 2008] Li, Y.; Descorbeth, M.; Anand-Srivastava, M.B. Role of oxidative stress in high glucose-induced decreased expression of Gialpha proteins and adenylyl cyclase signaling in vascular smooth muscle cells (2008), Am. J. Physiol. Heart Circ. Physiol., 294, H2845-H2854.
[Spangler 2008] Spangler, C.M.; Spangler, C.; Goettle, M.; Shen, Y.; Tang, W.J.; Seifert, R.; Schaeferling, M. A fluorimetric assay for real-time monitoring of adenylyl cyclase activity based on terbium norfloxacin (2008), Anal. Biochem., 381, 86-93.
[Linder 2008] Linder, J.U. Structure-function relationships in Escherichia coli adenylate cyclase (2008), Biochem. J., 415, 449-454.
[Krishnan 2008] Krishnan, V.; Graham, A.; Mazei-Robison, M.S.; Lagace, D.C.; Kim, K.S.; Birnbaum, S.; Eisch, A.J.; Han, P.L.; Storm, D.R.; Zachariou, V.; Nestler, E.J. Calcium-sensitive adenylyl cyclases in depression and anxiety: behavioral and biochemical consequences of isoform targeting (2008), Biol. Psychiatry, 64, 336-343.
[Slotkin 2008] Slotkin, T.A.; Ryde, I.T.; Mackillop, E.A.; Bodwell, B.E.; Seidler, F.J. Adolescent nicotine administration changes the responses to nicotine given subsequently in adulthood: adenylyl cyclase cell signaling in brain regions during nicotine administration and withdrawal, and lasting effects (2008), Brain Res. Bull., 76, 522-530.
[Wann 2009] Wann, B.P.; DAnjou, B.; Bah, T.M.; Webster, H.H.; Godbout, R.; Rousseau, G. Effect of olfactory bulbectomy on adenylyl cyclase activity in the limbic system (2009), Brain Res. Bull., 79, 32-36.
[Kloster 2008] Kloster, M.M.; Hafte, T.T.; Moltzau, L.R.; Naderi, E.H.; Dahle, M.K.; Skalhegg, B.S.; Gaudernack, G.; Levy, F.O.; Naderi, S.; Blomhoff, H.K. EBV infection renders B cells resistant to growth inhibition via adenylyl cyclase (2008), Cell. Signal., 20, 1169-1178.
[Mann 2008] Mann, L.; Heldman, E.; Shaltiel, G.; Belmaker, R.H.; Agam, G. Lithium preferentially inhibits adenylyl cyclase V and VII isoforms (2008), Int. J. Neuropsychopharmacol., 11, 533-539.
[Younes 2008] Younes, A.; Lyashkov, A.E.; Graham, D.; Sheydina, A.; Volkova, M.V.; Mitsak, M.; Vinogradova, T.M.; Lukyanenko, Y.O.; Li, Y.; Ruknudin, A.M.; Boheler, K.R.; van Eyk, J.; Lakatta, E.G. Ca2+-stimulated basal adenylyl cyclase activity localization in membrane lipid microdomains of cardiac sinoatrial nodal pacemaker cells (2008), J. Biol. Chem., 283, 14461-14468.
[Guo 2008] Guo, Q.; Jureller, J.E.; Warren, J.T.; Solomaha, E.; Florian, J.; Tang, W.J. Protein-protein docking and analysis reveal that two homologous bacterial adenylyl cyclase toxins interact with calmodulin differently (2008), J. Biol. Chem., 283, 23836-23845.
[Schlicker 2008] Schlicker, C.; Rauch, A.; Hess, K.C.; Kachholz, B.; Levin, L.R.; Buck, J.; Steegborn, C. Structure-based development of novel adenylyl cyclase inhibitors (2008), J. Med. Chem., 51, 4456-4464.
[Jackson 2009] Jackson, C.R.; Chaurasia, S.S.; Zhou, H.; Haque, R.; Storm, D.R.; Michael Iuvone, P. Essential roles of dopamine D4 receptors and the type 1 adenylyl cyclase in photic control of cyclic AMP in photoreceptor cells (2009), J. Neurochem., 109, 148-157.
[Wang 2008] Wang, H.; Wu, L.J.; Zhang, F.; Zhuo, M. Roles of calcium-stimulated adenylyl cyclase and calmodulin-dependent protein kinase IV in the regulation of FMRP by group I metabotropic glutamate receptors (2008), J. Neurosci., 28, 4385-4397.
[Zhang 2008] Zhang, M.; Moon, C.; Chan, G.C.; Yang, L.; Zheng, F.; Conti, A.C.; Muglia, L.; Muglia, L.J.; Storm, D.R.; Wang, H. Ca-stimulated type 8 adenylyl cyclase is required for rapid acquisition of novel spatial information and for working/episodic-like memory (2008), J. Neurosci., 28, 4736-4744.
[Moulder 2008] Moulder, K.L.; Jiang, X.; Chang, C.; Taylor, A.A.; Benz, A.M.; Conti, A.C.; Muglia, L.J.; Mennerick, S. A specific role for Ca2+-dependent adenylyl cyclases in recovery from adaptive presynaptic silencing (2008), J. Neurosci., 28, 5159-5168.
[Iwasato 2008] Iwasato, T.; Inan, M.; Kanki, H.; Erzurumlu, R.S.; Itohara, S.; Crair, M.C. Cortical adenylyl cyclase 1 is required for thalamocortical synapse maturation and aspects of layer IV barrel development (2008), J. Neurosci., 28, 5931-5943.
[Brown 2009] Brown, J.T.; Kant, A.; Mailman, R.B. Rapid, semi-automated, and inexpensive radioimmunoassay of cAMP: Application in GPCR-mediated adenylate cyclase assays (2009), J. Neurosci. Methods, 177, 261-266.
[Vonk 2008] Vonk, A.; Reinart, R.; Rinken, A. Modulation of adenylyl cyclase activity in rat striatal homogenate by dopaminergic receptors (2008), J. Pharmacol. Sci., 108, 63-70.
[Lomovatskaya 2008] Lomovatskaya, L.A.; Romanenko, A.S.; Filinova, N.V. Plant adenylate cyclases (2008), J. Recept. Signal Transduct. Res., 28, 531-542.
[Cheung 2009] Cheung, G.Y.; Kelly, S.M.; Jess, T.J.; Prior, S.; Price, N.C.; Parton, R.; Coote, J.G. Functional and structural studies on different forms of the adenylate cyclase toxin of Bordetella pertussis (2009), Microb. Pathog., 46, 36-42.
[Martin 2009] Martin, A.C.; Willoughby, D.; Ciruela, A.; Ayling, L.J.; Pagano, M.; Wachten, S.; Tengholm, A.; Cooper, D.M. Capacitative Ca2+ entry via Orai1 and STIM1 regulates adenylyl cyclase type 8 (2009), Mol. Pharmacol., 75, 830-842.
[Sadana 2009] Sadana, R.; Dessauer, C.W. Physiological roles for G protein-regulated adenylyl cyclase isoforms: insights from knockout and overexpression studies (2009), Neurosignals, 17, 5-22.
[Ono 2008] Ono, T.; Cabrita-Santos, L.; Leitao, R.; Bettiol, E.; Purcell, L.A.; Diaz-Pulido, O.; Andrews, L.B.; Tadakuma, T.; Bhanot, P.; Mota, M.M.; Rodriguez, A. Adenylyl cyclase alpha and cAMP signaling mediate Plasmodium sporozoite apical regulated exocytosis and hepatocyte infection (2008), PLoS Pathog., 4, e1000008.
[Marquez 2008] Marquez, B.; Suarez, S.S. Soluble adenylyl cyclase is required for activation of sperm but does not have a direct effect on hyperactivation (2008), Reprod. Fertil. Dev., 20, 247-252.
[Mou 2009] Mou, T.C.; Masada, N.; Cooper, D.M.; Sprang, S.R. Structural basis for inhibition of mammalian adenylyl cyclase by calcium (2009), Biochemistry, 48, 3387-3397.
[Mann 2009] Mann, L.; Heldman, E.; Bersudsky, Y.; Vatner, S.F.; Ishikawa, Y.; Almog, O.; Belmaker, R.H.; Agam, G. Inhibition of specific adenylyl cyclase isoforms by lithium and carbamazepine, but not valproate, may be related to their antidepressant effect (2009), Bipolar. Disord., 11, 885-896.
[Macdougall 2009] Macdougall, D.A.; Wachten, S.; Ciruela, A.; Sinz, A.; Cooper, D.M. Separate elements within a single IQ-like motif in adenylyl cyclase type 8 impart Ca2+/calmodulin binding and autoinhibition (2009), J. Biol. Chem., 284, 15573-15588.
[Sotomayor Perez 2010] Sotomayor Perez, A.C.; Karst, J.C.; Davi, M.; Guijarro, J.I.; Ladant, D.; Chenal, A. Characterization of the regions involved in the calcium-induced folding of the intrinsically disordered RTX motifs from the Bordetella pertussis adenylate cyclase toxin (2010), J. Mol. Biol., 397, 534-549.
[Hasanuzzaman 2010] Hasanuzzaman, M.; Yoshimura, M. Effects of straight chain alcohols on specific isoforms of adenylyl cyclase (2010), Alcohol. Clin. Exp. Res., 34, 743-749.
[Blount 2010] Blount, M. A timely characterization of vasopressin-sensitive adenylyl cyclase isoforms in the mouse inner medullary collecting duct (2010), Am. J. Physiol., 298, F857-F858.
[Sugano 2011] Sugano, Y.; Lai, N.C.; Gao, M.H.; Firth, A.L.; Yuan, J.X.; Lew, W.Y.; Hammond, H.K. Activated expression of cardiac adenylyl cyclase 6 reduces dilation and dysfunction of the pressure-overloaded heart (2011), Biochem. Biophys. Res. Commun., 405, 349-355.
[Derkach 2010] Derkach, K.; Shpakov, A.; Uspenskaya, Z.; Yudin, A. Functional characteristics of calcium-sensitive adenylyl cyclase of the infusorian Tetrahymena pyriformis (2010), Cell Tissue Biol., 4, 587-593.
[Fuss 2010] Fuss, N.; Mujagic, S.; Erber, J.; Wachten, S.; Baumann, A. Biochemical properties of heterologously expressed and native adenylyl cyclases from the honeybee brain (Apis mellifera L.) (2010), Insect Biochem. Mol. Biol., 40, 573-580.
[Stierl 2011] Stierl, M.; Stumpf, P.; Udwari, D.; Gueta, R.; Hagedorn, R.; Losi, A.; Gaertner, W.; Petereit, L.; Efetova, M.; Schwarzel, M.; Oertner, T.G.; Nagel, G.; Hegemann, P. Light modulation of cellular cAMP by a small bacterial photoactivated adenylyl cyclase, bPAC, of the soil bacterium Beggiatoa (2011), J. Biol. Chem., 286, 1181-1188.
[Gallagher 2011] Gallagher, D.T.; Kim, S.K.; Robinson, H.; Reddy, P.T. Active-site structure of class IV adenylyl cyclase and transphyletic mechanism (2011), J. Mol. Biol., 405, 787-803.
[Geduhn 2011] Geduhn, J.; Dove, S.; Shen, Y.; Tang, W.J.; Koenig, B.; Seifert, R. Bis-halogen-anthraniloyl-substituted nucleoside 5-triphosphates as potent and selective inhibitors of Bordetella pertussis adenylyl cyclase toxin (2011), J. Pharmacol. Exp. Ther., 336, 104-115.
[Fulcher 2010] Fulcher, N.B.; Holliday, P.M.; Klem, E.; Cann, M.J.; Wolfgang, M.C. The Pseudomonas aeruginosa Chp chemosensory system regulates intracellular cAMP levels by modulating adenylate cyclase activity (2010), Mol. Microbiol., 76, 889-904.
[Gao 2011] Gao, M.H.; Tang, T.; Lai, N.C.; Miyanohara, A.; Guo, T.; Tang, R.; Firth, A.L.; Yuan, J.X.; Hammond, H.K. Beneficial effects of adenylyl cyclase type 6 (AC6) expression persist using a catalytically inactive AC6 mutant (2011), Mol. Pharmacol., 79, 381-388.
[Erdorf 2011] Erdorf, M.; Seifert, R. Pharmacological characterization of adenylyl cyclase isoforms in rabbit kidney membranes (2011), Naunyn Schmiedebergs Arch. Pharmacol., 383, 357-372.
[Heindorff 2012] Heindorff, K.; Blenau, W.; Walz, B.; Baumann, O. Characterization of a Ca2+/calmodulin-dependent AC1 adenylyl cyclase in a non-neuronal tissue, the blowfly salivary gland (2012), Cell Calcium, 52, 103-112.